Organism: Homo sapiens

Regulation collected from pathway and interaction resources:
1. Binding partners, no direction known: CRX [HINT, HuRI, IntAct; PMID 25910212, 25416956, 29892012, 31515488, 32296183]; FHL3 [HINT, HuRI, IntAct; PMID 25910212, 25416956, 29892012, 31515488, 32296183]; HSFY1 [HINT, HuRI, IntAct; PMID 25910212, 25416956, 29892012, 31515488, 32296183]; RBPMS [HINT, IntAct; PMID 25910212, 25416956, 29892012, 31515488]

Intercellular roles and location: intracellular

Target: GCM2
Identifier: O75603
Protein name: Chorion-specific transcription factor GCMb